Incadronate disodium hydrate (JAN)
KEGG drug D07123
Also called: Bisphonal (TN)

[Properties]
- Formula: C8H17NO6P2. 2Na. H2O
- Exact mass: 349.0432
- Mol weight: 349.17

[Efficacy]
- Antihypercalcemia, Antiresorptive, Osteoporosis agent, Farnesylpyrophosphate synthetase inhibitor

[Targets]
- FDPS

[Pathways of the targets]
- Terpenoid backbone biosynthesis (hsa00900)

[Class]
- Musculo-skeletal system agent
- DG03232  Osteoporosis agent
- DG01600  Bisphosphonate

[Classification]
- Drug groups > Musculo-skeletal system agent > DG03232  Osteoporosis agent > DG01600  Bisphosphonate > DG01266  Incadronic acid
- Target-based classification of drugs > Enzymes > Transferases (EC2) > Alkyl/Aryl transferases > FDPS

[Comment]
- Bisphosphonate
- Chemical structure group: DG01266

[Cross-references]
- PubChem: 51091462
- LigandBox: D07123
